Vitamins and Cofactor Biosynthesis in Geobacter metallireducens GS-15
Subsystem of iAF987, a genome-scale metabolic model of Geobacter metallireducens GS-15. It holds 149 reactions and 132 genes.

1. 5-hydroxybenzimidazole synthase (5HBZIDS2)
   5-amino-1-(5-phospho-D-ribosyl)imidazole → 5-hydroxybenzimidazole + Formate + Ammonium + Phosphate  (cytosol)
   Genes: thiC-2

2. 5-hydroxybenzimidazole methyltransferase (5HBZIDMT)
   5-hydroxybenzimidazole + 2 S-Adenosyl-L-methionine + NADPH → 2 S-Adenosyl-L-homocysteine + 5,6-Dimethylbenzimidazole + H2O + H+ + NADP+  (cytosol)

3. Nicotinate-nucleotide dimethylbenzimidazole phosphoribosyltransferase (NNDMBRT), EC 2.4.2.21
   5,6-Dimethylbenzimidazole + Nicotinate D-ribonucleotide → N1-(5-Phospho-alpha-D-ribosyl)-5,6-dimethylbenzimidazole + H+ + Nicotinate  (cytosol)
   Genes: cobT

4. Alpha-ribazole 5-phosphate phosphatase (RZ5PP), EC 3.1.3.73
   N1-(5-Phospho-alpha-D-ribosyl)-5,6-dimethylbenzimidazole + H2O → Phosphate + N1-(alpha-D-ribosyl)-5,6-dimethylbenzimidazole  (cytosol)
   Genes: cobC

5. Adenosylcobalamin 5'-phosphate synthase (ADOCBLS), EC 2.7.8.26
   Adenosine-GDP-cobinamide + N1-(alpha-D-ribosyl)-5,6-dimethylbenzimidazole → Adenosylcobalamin + GMP + H+  (cytosol)
   Genes: cobS

6. Cob(I)alamin adenosyltransferase (CBLAT), EC 2.5.1.17
   ATP + Cob(I)alamin + H+ ⇌ Adenosylcobalamin + Inorganic triphosphate  (cytosol)
   Genes: cobA

7. Cobinamide adenyltransferase (CBIAT), EC 2.5.1.17
   ATP + Cobinamide + H+ ⇌ Adenosyl cobinamide + Inorganic triphosphate  (cytosol)
   Genes: cobA

8. Adenosyl cobinamide kinase (ADOCBIK), EC 2.7.1.156
   Adenosyl cobinamide + ATP → Adenosyl cobinamide phosphate + ADP + H+  (cytosol)
   Genes: cobU

9. Adenosyl cobinamide phosphate guanyltransferase (ACBIPGT), EC 2.7.7.62
   Adenosyl cobinamide phosphate + GTP + H+ → Adenosine-GDP-cobinamide + Diphosphate  (cytosol)
   Genes: cobU

10. Nicotinic acid mononucleotide pyrophosphorylase (NAMNPP), EC 6.3.4.21
   ATP + H2O + Nicotinate + 5-Phospho-alpha-D-ribose 1-diphosphate → ADP + Nicotinate D-ribonucleotide + Phosphate + Diphosphate  (cytosol)
   Genes: Gmet_2373

11. Nicotinate-nucleotide adenylyltransferase (NNATr), EC 2.7.7.18, 2.7.7.1
   ATP + H+ + Nicotinate D-ribonucleotide → Deamino-NAD+ + Diphosphate  (cytosol)
   Genes: nadD

12. NAD synthase (nh3) (NADS1), EC 6.3.5.1, 6.3.1.5
   ATP + Deamino-NAD+ + Ammonium → AMP + H+ + NAD+ + Diphosphate  (cytosol)
   Genes: nadE and Gmet_2863

13. Acyl Carrier Protein Synthase (ACPS), EC 3.6.1.-
   CoA + H2O → 2 H+ + Pantetheine 4'-phosphate + Adenosine 3',5'-bisphosphate  (cytosol)
   Genes: Gmet_0068

14. Pantetheine-phosphate adenylyltransferase (PTPATi), EC 2.7.7.3
   ATP + H+ + Pantetheine 4'-phosphate ⇌ Dephospho-CoA + Diphosphate  (cytosol)
   Genes: coaD

15. Dephospho-CoA kinase (DPCOAK), EC 2.7.1.24
   ATP + Dephospho-CoA → ADP + CoA + H+  (cytosol)
   Genes: Gmet_3026

16. Acyl-carrier protein synthase (ACPS1), EC 2.7.8.7
   Apoprotein + CoA → Acyl carrier protein + H+ + Adenosine 3',5'-bisphosphate  (cytosol)
   Genes: acpS

17. 4-amino-2-methyl-5-phosphomethylpyrimidine synthetase (AMPMS2)
   5-amino-1-(5-phospho-D-ribosyl)imidazole + H2O + NAD+ → 4-Amino-2-methyl-5-phosphomethylpyrimidine + 2 Formate + 3 H+ + NADH  (cytosol)
   Genes: thiC-1

18. Phosphomethylpyrimidine kinase (PMPK), EC 2.7.4.7
   4-Amino-2-methyl-5-phosphomethylpyrimidine + ATP → 2-Methyl-4-amino-5-hydroxymethylpyrimidine diphosphate + ADP  (cytosol)
   Genes: thiE/thiD

19. Thiamine-phosphate diphosphorylase (TMPPP), EC 2.5.1.3
   2-Methyl-4-amino-5-hydroxymethylpyrimidine diphosphate + 4-Methyl-5-(2-phosphoethyl)-thiazole + H+ → Diphosphate + Thiamin monophosphate  (cytosol)
   Genes: thiE/thiD

20. Thiamine-phosphate kinase (TMPK), EC 2.7.4.16
   ATP + Thiamin monophosphate → ADP + Thiamine diphosphate  (cytosol)
   Genes: thiL

21. Cyclic pyranopterin monophosphate synthase (CPMPS), EC 4.1.99.18
   GTP + H2O → Cyclic pyranopterin monophosphate + Diphosphate  (cytosol)
   Genes: (moaA-1 and moaC) or (moaA-2 and moaC) or (moaA-3 and moaC)

22. Molybdopterin synthase (MPTS)
   Cyclic pyranopterin monophosphate + Copper + 2 MoaD Protein with thiocarboxylate → 5 H+ + 2 MoaD Protein with carboxylate + Molybdopterin  (cytosol)
   Genes: (moaD and mosC-1) or (moaD and mosC-2)

23. Molybdopterin synthase sulfurylase (MPTSS)
   ATP + H+ + MoaD Protein with carboxylate → MoaD Protein with bound AMP + Diphosphate  (cytosol)
   Genes: moeB

24. MoaD sulfuration (nadh, assumed) (MOADSUx)
   IscS with bound sulfur + MoaD Protein with bound AMP + NADH → AMP + IscS sulfur acceptor protein + MoaD Protein with thiocarboxylate + NAD+  (cytosol)
   Genes: (moaD and nifS-1) or (moaD and nifS-2)

25. ISC Cysteine desulfuration (ICYSDS)
   L-Cysteine + IscS sulfur acceptor protein → L-Alanine + IscS with bound sulfur  (cytosol)
   Genes: nifS-1 or nifS-2

26. 8-amino-7-oxononanoate synthase (AOXSr2), EC 2.3.1.47
   L-Alanine + Pimeloyl-[acyl-carrier protein] → 8-Amino-7-oxononanoate + Acyl carrier protein + CO2  (cytosol)
   Genes: bioF

27. Adenosylmethionine-8-amino-7-oxononanoate transaminase (AMAOTr), EC 2.6.1.62
   8-Amino-7-oxononanoate + S-Adenosyl-L-methionine ⇌ S-Adenosyl-4-methylthio-2-oxobutanoate + 7,8-Diaminononanoate  (cytosol)
   Genes: bioA

28. Dethiobiotin synthase (DBTS), EC 6.3.3.3
   ATP + CO2 + 7,8-Diaminononanoate → ADP + Dethiobiotin + 3 H+ + Phosphate  (cytosol)
   Genes: bioD

29. Biotin synthase (BTS5)
   [2Fe-2S] iron-sulfur cluster + S-Adenosyl-L-methionine + Dethiobiotin → [2Fe-1S] desulfurated iron-sulfur cluster + Biotin + 5'-Deoxyadenosine + H+ + L-Methionine  (cytosol)
   Genes: bioB

30. ISC [2Fe-2S] regeneration (I2FE2SR)
   [2Fe-1S] desulfurated iron-sulfur cluster + IscS with bound sulfur + IscU scaffold protein → 4 H+ + IscS sulfur acceptor protein + IscU with bound [2Fe-2S] cluster  (cytosol)
   Genes: (nifS-1 and nifU) or (nifS-2 and nifU)

31. ISC [2Fe-2S] Synthesis II (I2FE2SS2)
   FADH2 + 2 Fe2+ + 2 IscS with bound sulfur + IscU with bound [2Fe-2S] cluster → FAD + 6 H+ + 2 IscS sulfur acceptor protein + IscU with two bound [2Fe-2S] clusters  (cytosol)
   Genes: (nifS-1 and nifU) or (nifS-2 and nifU)

32. ISC [4Fe-4S] Reduction (I4FE4SR)
   FADH2 + 2 H+ + IscU with two bound [2Fe-2S] clusters → FAD + IscU with bound [4Fe-4S] cluster  (cytosol)
   Genes: (nifS-1 and nifU) or (nifS-2 and nifU)

33. ISC [4Fe-4S] Transfer (I4FE4ST)
   4 H+ + IscU with bound [4Fe-4S] cluster → [4Fe-4S] iron-sulfur cluster + IscU scaffold protein  (cytosol)
   Genes: (nifS-1 and nifU) or (nifS-2 and nifU)

34. ISC [2Fe-2S] Synthesis (I2FE2SS)
   FADH2 + 2 Fe2+ + 2 IscS with bound sulfur + IscU scaffold protein → FAD + 6 H+ + 2 IscS sulfur acceptor protein + IscU with bound [2Fe-2S] cluster  (cytosol)
   Genes: (nifS-1 and nifU) or (nifS-2 and nifU)

35. ISC [2Fe-2S] Transfer (I2FE2ST)
   4 H+ + IscU with bound [2Fe-2S] cluster → [2Fe-2S] iron-sulfur cluster + IscU scaffold protein  (cytosol)
   Genes: (nifS-1 and nifU) or (nifS-2 and nifU)

36. Biotin acetyl CoA carboxylase ligase (BACCL), EC 6.3.4.10, 6.2.1.11, 6.3.4.15, 6.3.4.11, 6.3.4.9
   ATP + Biotin + H+ → Biotinyl 5 AMP + Diphosphate  (cytosol)
   Genes: birA

37. 5'-deoxyadenosine nuclosidase (5DOAN)
   5'-Deoxyadenosine + H2O → 5'-deoxyribose + Adenine  (cytosol)

38. Thiazole phosphate synthesis (THZPSN3)
   ATP + Dehydroglycine + 1-deoxy-D-xylulose 5-phosphate + H+ + IscS with bound sulfur + NADPH → 4-Methyl-5-(2-phosphoethyl)-thiazole + AMP + CO2 + 2 H2O + IscS sulfur acceptor protein + NADP+ + Diphosphate  (cytosol)
   Genes: (nifS-1 and tenI and thiF-1 and thiS-1) or (nifS-1 and tenI and thiF-2 and thiS-1) or (nifS-1 and tenI and thiF-1 and thiS-2) or (nifS-1 and tenI and thiF-2 and thiS-2) or (nifS-2 and tenI and thiF-1 and thiS-1) or (nifS-2 and tenI and thiF-2 and thiS-1) or (nifS-2 and tenI and thiF-1 and thiS-2) or (nifS-2 and tenI and thiF-2 and thiS-2)

39. Molybdopterin adenylyltransferase (MPTAT), EC 2.7.7.75
   ATP + H+ + Molybdopterin → Adenylated molybdopterin + Diphosphate  (cytosol)
   Genes: moaB

40. Bis-molybdenum cofactor synthase (BMOCOS)
   Molybdenum cofactor + Adenylated molybdopterin → AMP + Bis-molybdenum cofactor + Copper  (cytosol)
   Genes: moeA-1 or moeA-2 or moeA-3

41. Bis-molybdopterin guanine dinucleotide synthase (single GDP) (BMOGDS1)
   Bis-molybdenum cofactor + GTP + H+ → Bis-molybdopterin mono-guanine dinucleotide + Diphosphate  (cytosol)
   Genes: Gmet_0300 or Gmet_1062

42. Bis-molybdopterin guanine dinucleotide synthase (BMOGDS2)
   Bis-molybdopterin mono-guanine dinucleotide + GTP + H+ → Bis-molybdopterin guanine dinucleotide + Diphosphate  (cytosol)
   Genes: Gmet_0300 or Gmet_1062

43. Tungsten bispterin cofactor synthase (BWCOS)
   Adenylated molybdopterin + Tungsten binding cofactor → AMP + Tungsten bispterin cofactor + Copper  (cytosol)
   Genes: moeA-1 or moeA-2 or moeA-3

44. Tungsten bispterin guanine dinucleotide synthase (single GDP) (BWCOGDS1)
   Tungsten bispterin cofactor + GTP + H+ → Tungsten bispterin cofactor mono-guanine dinucleotide + Diphosphate  (cytosol)
   Genes: Gmet_0300 or Gmet_1062

45. Tungsten bispterin guanine dinucleotide synthase (BWCOGDS2)
   Tungsten bispterin cofactor mono-guanine dinucleotide + GTP + H+ → Tungsten bispterin cofactor guanine dinucleotide + Diphosphate  (cytosol)
   Genes: Gmet_0300 or Gmet_1062

46. Molybdenum cofactor synthase (MOCOS)
   2 H+ + Molybdate + Adenylated molybdopterin → AMP + Copper + H2O + Molybdenum cofactor  (cytosol)
   Genes: moeA-1 or moeA-2 or moeA-3

47. Molybdopterin guanine dinucleotide synthase (MOGDS)
   GTP + H+ + Molybdenum cofactor → Molybdopterin guanine dinucleotide + Diphosphate  (cytosol)
   Genes: Gmet_0300 or Gmet_1062

48. Tungsten pterin cofactor synthase (WCOS)
   2 H+ + Adenylated molybdopterin + Tungstate → AMP + Copper + H2O + Tungsten binding cofactor  (cytosol)
   Genes: moeA-1 or moeA-2 or moeA-3

49. 3,4-Dihydroxy-2-butanone-4-phosphate synthase (DB4PS), EC 4.1.99.12
   D-Ribulose 5-phosphate → 3,4-dihydroxy-2-butanone 4-phosphate + Formate + H+  (cytosol)
   Genes: ribA

50. Riboflavin synthase (RBFSa), EC 2.5.1.9, 2.5.1.78
   4-(1-D-Ribitylamino)-5-aminouracil + 3,4-dihydroxy-2-butanone 4-phosphate → 6,7-Dimethyl-8-(1-D-ribityl)lumazine + 2 H2O + Phosphate  (cytosol)
   Genes: ribE and ribH

51. Riboflavin synthase (RBFSb), EC 2.5.1.9
   2 6,7-Dimethyl-8-(1-D-ribityl)lumazine → 4-(1-D-Ribitylamino)-5-aminouracil + Riboflavin  (cytosol)
   Genes: ribE and ribH

52. Riboflavin kinase (RBFK), EC 2.7.1.26
   ATP + Riboflavin → ADP + FMN + H+  (cytosol)
   Genes: ribF

53. FMN adenylyltransferase (FMNAT), EC 2.7.7.2
   ATP + FMN + H+ → FAD + Diphosphate  (cytosol)
   Genes: ribF

54. Erythrose 4-phosphate dehydrogenase (E4PD), EC 1.2.1.72
   D-Erythrose 4-phosphate + H2O + NAD+ ⇌ 4-Phospho-D-erythronate + 2 H+ + NADH  (cytosol)
   Genes: gapA

55. Erythronate 4-phosphate (4per) dehydrogenase (PERD), EC 1.1.1.290
   4-Phospho-D-erythronate + NAD+ ⇌ H+ + NADH + 2-Oxo-3-hydroxy-4-phosphobutanoate  (cytosol)
   Genes: serA

56. O-Phospho-4-hydroxy-L-threonine:2-oxoglutarate aminotransferase (OHPBAT), EC 2.6.1.52
   L-Glutamate + 2-Oxo-3-hydroxy-4-phosphobutanoate ⇌ 2-Oxoglutarate + O-Phospho-4-hydroxy-L-threonine  (cytosol)
   Genes: Gmet_3173

57. Pyridoxine 5'-phosphate synthase (PDX5PS)
   1-deoxy-D-xylulose 5-phosphate + NAD+ + O-Phospho-4-hydroxy-L-threonine → CO2 + 2 H2O + H+ + NADH + Pyridoxine 5'-phosphate + Phosphate  (cytosol)
   Genes: pdxA and pdxJ

58. Pyridoxine 5'-phosphate oxidase (anaerboic (PDX5PO2)
   NAD+ + Pyridoxine 5'-phosphate → H+ + NADH + Pyridoxal 5'-phosphate  (cytosol)

59. Iron-sulfur cluster repair (FESR)
   [3Fe-4S] damaged iron-sulfur cluster + Fe2+ → [4Fe-4S] iron-sulfur cluster  (cytosol)
   Genes: scdA

60. Folate reductase (FOLR2), EC 1.5.1.3
   Folate + NADPH → 7,8-Dihydrofolate + NADP+  (cytosol)
   Genes: folA

61. Dihydrofolate reductase (DHFR), EC 1.5.1.3
   7,8-Dihydrofolate + H+ + NADPH ⇌ NADP+ + 5,6,7,8-Tetrahydrofolate  (cytosol)
   Genes: folA

62. 5 formethyltetrahydrofolate cyclo ligase (FTHFCL), EC 6.3.3.2
   5-Formyltetrahydrofolate + ATP → ADP + 5,10-Methenyltetrahydrofolate + Phosphate  (cytosol)
   Genes: Gmet_1179

63. Methenyltetrahydrofolate cyclohydrolase (MTHFC), EC 3.5.4.9, 1.5.1.15
   H2O + 5,10-Methenyltetrahydrofolate ⇌ 10-Formyltetrahydrofolate + H+  (cytosol)
   Genes: folD-1 or folD-2

64. Methylenetetrahydrofolate dehydrogenase (NADP) (MTHFD), EC 1.5.1.5
   5,10-Methylenetetrahydrofolate + NADP+ ⇌ 5,10-Methenyltetrahydrofolate + NADPH  (cytosol)
   Genes: folD-1 or folD-2

65. Futalosine synthase (FUTS)
   Chorismate + H+ + IMP + Phosphoenolpyruvate → CO2 + Futalosine + 2 Phosphate + Pyruvate  (cytosol)
   Genes: mqnA

66. Futalosine hydrolase (FUTH), EC 3.2.2.26
   Futalosine + H2O → De-hypoxanthine futalosine + Hypoxanthine  (cytosol)
   Genes: mqnB

67. Dehypoxanthinylfutalosine cyclase (DHXFUTC)
   2 S-Adenosyl-L-methionine + De-hypoxanthine futalosine + 2 Flavodoxin reduced → Cyclic de-hypoxanthine futalosine + 2 5'-Deoxyadenosine + 2 Flavodoxin semi oxidized + 2 L-Methionine  (cytosol)
   Genes: mqnC-1 or mqnC-2

68. 1,4-dihydroxy-6-naphthoate synthase (DHNAS)
   Cyclic de-hypoxanthine futalosine → 1,4-Dihydroxy-2-naphthoate + D-Glyceraldehyde  (cytosol)
   Genes: mqnD

69. 1,4-dihydroxy-2-naphthoate octaprenyltransferase (DHNAOT4), EC 2.5.1.74
   1,4-Dihydroxy-2-naphthoate + H+ + All-trans-Octaprenyl diphosphate → 2-Demethylmenaquinol 8 + CO2 + Diphosphate  (cytosol)
   Genes: Gmet_3393 and Gmet_3392

70. S-adenosylmethione:2-demthylmenaquinole methyltransferase (menaquinone 8) (AMMQLT8), EC 2.1.1.163
   2-Demethylmenaquinol 8 + S-Adenosyl-L-methionine → S-Adenosyl-L-homocysteine + H+ + Menaquinol 8  (cytosol)
   Genes: Gmet_1167

71. 1-deoxy-D-xylulose 5-phosphate synthase (DXPS), EC 2.2.1.7
   Glyceraldehyde 3-phosphate + H+ + Pyruvate → CO2 + 1-deoxy-D-xylulose 5-phosphate  (cytosol)
   Genes: dxs-2 or dxs-1

72. 1-deoxy-D-xylulose reductoisomerase (DXPRIi), EC 1.1.1.267
   1-deoxy-D-xylulose 5-phosphate + H+ + NADPH → 2-C-methyl-D-erythritol 4-phosphate + NADP+  (cytosol)
   Genes: dxr

73. 2-C-methyl-D-erythritol 4-phosphate cytidylyltransferase (MEPCT), EC 2.7.7.60
   2-C-methyl-D-erythritol 4-phosphate + CTP + H+ → 4-(cytidine 5'-diphospho)-2-C-methyl-D-erythritol + Diphosphate  (cytosol)
   Genes: ispD

74. 4-(cytidine 5'-diphospho)-2-C-methyl-D-erythritol kinase (CDPMEK), EC 2.7.1.148
   4-(cytidine 5'-diphospho)-2-C-methyl-D-erythritol + ATP → 2-phospho-4-(cytidine 5'-diphospho)-2-C-methyl-D-erythritol + ADP + H+  (cytosol)
   Genes: ispE

75. 2-C-methyl-D-erythritol 2,4-cyclodiphosphate synthase (MECDPS), EC 4.6.1.12
   2-phospho-4-(cytidine 5'-diphospho)-2-C-methyl-D-erythritol → 2-C-methyl-D-erythritol 2,4-cyclodiphosphate + CMP  (cytosol)
   Genes: ispF

76. 2C-methyl-D-erythritol 2,4 cyclodiphosphate dehydratase (MECDPDH4)
   2-C-methyl-D-erythritol 2,4-cyclodiphosphate + Ferredoxin (reduced form 4:2) + H+ → Ferredoxin (oxidized form 4:2) + 1-hydroxy-2-methyl-2-(E)-butenyl 4-diphosphate + H2O  (cytosol)
   Genes: ispG

77. Oxygen Independent coproporphyrinogen-III oxidase (CPPPGOAN2)
   2 S-Adenosyl-L-methionine + Coproporphyrinogen III + 2 Ferredoxin (oxidized form 4:2) + 2 NADPH → 2 CO2 + 2 5'-Deoxyadenosine + 2 Ferredoxin (reduced form 4:2) + 2 H+ + 2 L-Methionine + 2 NADP+ + Protoporphyrinogen IX  (cytosol)
   Genes: hemN

78. Protoporphyrinogen oxidase (anaerobic, menaquinone) (PPPGO2)
   3 Menaquinone 8 + Protoporphyrinogen IX → 3 Menaquinol 8 + Protoporphyrin  (cytosol)
   Genes: hemG

79. Ferrochelatase (FCLT), EC 4.99.1.1
   Fe2+ + Protoporphyrin → 2 H+ + Protoheme  (cytosol)
   Genes: hemH

80. Heme O synthase (HEMEOS), EC 2.5.1.-
   Farnesyl diphosphate + H2O + Protoheme → Heme O + Diphosphate  (cytosol)
   Genes: ctaB

81. Protoporphyrinogen oxidase (anaerobic, FAD) (PPPGO4)
   3 FAD + Protoporphyrinogen IX → 3 FADH2 + Protoporphyrin  (cytosol)
   Genes: hemY

82. 1-hydroxy-2-methyl-2-(E)-butenyl 4-diphosphate reductase (dmpp) (DMPPS), EC 1.17.1.2
   1-hydroxy-2-methyl-2-(E)-butenyl 4-diphosphate + H+ + NADH → Dimethylallyl diphosphate + H2O + NAD+  (cytosol)
   Genes: ispH

83. Dimethylallyltranstransferase (DMATT), EC 2.5.1.1
   Dimethylallyl diphosphate + Isopentenyl diphosphate → Geranyl diphosphate + Diphosphate  (cytosol)
   Genes: Gmet_1935 or ispB

84. Geranyltranstransferase (GRTT), EC 2.5.1.10
   Geranyl diphosphate + Isopentenyl diphosphate → Farnesyl diphosphate + Diphosphate  (cytosol)
   Genes: Gmet_1935 or ispB

85. Octaprenyl pyrophosphate synthase (OCTDPS), EC 2.5.1.90
   Farnesyl diphosphate + 5 Isopentenyl diphosphate → All-trans-Octaprenyl diphosphate + 5 Diphosphate  (cytosol)
   Genes: ispB

86. Undecaprenyl diphosphate synthase (UDCPDPS), EC 2.5.1.31
   Farnesyl diphosphate + 8 Isopentenyl diphosphate → 8 Diphosphate + Undecaprenyl diphosphate  (cytosol)
   Genes: uppS

87. 1-hydroxy-2-methyl-2-(E)-butenyl 4-diphosphate reductase (ipdp) (IPDPS), EC 1.17.1.2
   1-hydroxy-2-methyl-2-(E)-butenyl 4-diphosphate + H+ + NADH → H2O + Isopentenyl diphosphate + NAD+  (cytosol)
   Genes: ispH

88. GTP cyclohydrolase I (GTPCI), EC 3.5.4.16
   GTP + H2O → 2-Amino-4-hydroxy-6-(erythro-1,2,3-trihydroxypropyl)dihydropteridine triphosphate + Formate + H+  (cytosol)
   Genes: folE

89. Dihydroneopterin triphosphate pyrophosphatase (DNTPPA), EC 3.6.1.67
   2-Amino-4-hydroxy-6-(erythro-1,2,3-trihydroxypropyl)dihydropteridine triphosphate + H2O → Dihydroneopterin monophosphate + H+ + Diphosphate  (cytosol)
   Genes: Gmet_1790 or Gmet_1170 or nudF

90. Dihydroneopterin monophosphate dephosphorylase (DNMPPA), EC 3.6.1.-
   Dihydroneopterin monophosphate + H2O → Dihydroneopterin + Phosphate  (cytosol)

91. GTP cyclohydrolase II (25drapp) (GTPCII2), EC 3.5.4.25
   GTP + 3 H2O → 2,5-Diamino-6-(ribosylamino)-4-(3H)-pyrimidinone 5'-phosphate + Formate + 2 H+ + Diphosphate  (cytosol)
   Genes: ribA

92. Diaminohydroxyphosphoribosylaminopryrimidine deaminase (25drapp) (DHPPDA2), EC 3.5.4.26
   2,5-Diamino-6-(ribosylamino)-4-(3H)-pyrimidinone 5'-phosphate + H2O + H+ → 5-Amino-6-(5'-phosphoribosylamino)uracil + Ammonium  (cytosol)
   Genes: ribD

93. 5-amino-6-(5-phosphoribosylamino)uracil reductase (APRAUR), EC 1.1.1.193
   5-Amino-6-(5'-phosphoribosylamino)uracil + H+ + NADPH → 5-Amino-6-(5'-phosphoribitylamino)uracil + NADP+  (cytosol)
   Genes: ribD

94. Pyrimidine phosphatase (PMDPHT), EC 3.1.3.104, 3.1.3.-
   5-Amino-6-(5'-phosphoribitylamino)uracil + H2O → 4-(1-D-Ribitylamino)-5-aminouracil + Phosphate  (cytosol)

95. Hydroxymethylpyrimidine kinase (ATP) (HMPK1), EC 2.7.1.49
   4-Amino-5-hydroxymethyl-2-methylpyrimidine + ATP → 4-Amino-2-methyl-5-phosphomethylpyrimidine + ADP + H+  (cytosol)
   Genes: thiE/thiD

96. Hydroxymethylpyrimidine kinase (CTP) (HMPK2)
   4-Amino-5-hydroxymethyl-2-methylpyrimidine + CTP → 4-Amino-2-methyl-5-phosphomethylpyrimidine + CDP + H+  (cytosol)
   Genes: thiE/thiD

97. Malonyl-CoA methyltransferase (MALCOAMT)
   S-Adenosyl-L-methionine + Malonyl CoA → S-Adenosyl-L-homocysteine + Malonyl-CoA methyl ester  (cytosol)
   Genes: bioC

98. 3-Oxo-glutaryl-[ACP] methyl ester synthase (OGMEACPS)
   H+ + Malonyl-[acyl-carrier protein] + Malonyl-CoA methyl ester → CO2 + CoA + 3-Oxo-glutaryl-[acyl-carrier protein] methyl ester  (cytosol)
   Genes: fabH-2 or fabH-1

99. 3-Oxo-glutaryl-[ACP] methyl ester reductase (OGMEACPR)
   H+ + NADPH + 3-Oxo-glutaryl-[acyl-carrier protein] methyl ester → 3-Hydroxyglutaryl-[acyl-carrier protein] methyl ester + NADP+  (cytosol)
   Genes: fabG-1 or fabG-2

100. 3-Oxo-glutaryl-[ACP] methyl ester dehydratase (OGMEACPD), EC 4.2.1.59
   3-Hydroxyglutaryl-[acyl-carrier protein] methyl ester → Enoylglutaryl-[acyl-carrier protein] methyl ester + H2O  (cytosol)
   Genes: fabZ-2 or fabZ-1

101. Enoylglutaryl-[ACP] methyl ester reductase (EGMEACPR), EC 1.3.1.10
   Enoylglutaryl-[acyl-carrier protein] methyl ester + H+ + NADPH → Glutaryl-[acyl-carrier protein] methyl ester + NADP+  (cytosol)
   Genes: fabI

102. 3-Oxo-pimeloyl-[ACP] methyl ester synthase (OPMEACPS)
   Glutaryl-[acyl-carrier protein] methyl ester + H+ + Malonyl-[acyl-carrier protein] → Acyl carrier protein + CO2 + 3-Oxo-pimeloyl-[acyl-carrier protein] methyl ester  (cytosol)
   Genes: fabF-1 or fabF-2

103. 3-Oxo-pimeloyl-[ACP] methyl ester reductase (OPMEACPR)
   H+ + NADPH + 3-Oxo-pimeloyl-[acyl-carrier protein] methyl ester → 3-Hydroxypimeloyl-[acyl-carrier protein] methyl ester + NADP+  (cytosol)
   Genes: fabG-2 or fabG-1

104. 3-Oxo-pimeloyl-[ACP] methyl ester dehydratase (OPMEACPD), EC 4.2.1.59
   3-Hydroxypimeloyl-[acyl-carrier protein] methyl ester → Enoylpimeloyl-[acyl-carrier protein] methyl ester + H2O  (cytosol)
   Genes: fabZ-2 or fabZ-1

105. Enoylpimeloyl-[ACP] methyl ester reductase (EPMEACPR), EC 1.3.1.10
   Enoylpimeloyl-[acyl-carrier protein] methyl ester + H+ + NADPH → NADP+ + Pimeloyl-[acyl-carrier protein] methyl ester  (cytosol)
   Genes: fabI

106. Pimeloyl-[ACP] methyl ester esterase (PMEACPE), EC 3.1.1.85
   H2O + Pimeloyl-[acyl-carrier protein] methyl ester → Methanol + Pimeloyl-[acyl-carrier protein]  (cytosol)
   Genes: bioH

107. Hydroxymethylpyrimidine kinase (UTP) (HMPK3)
   4-Amino-5-hydroxymethyl-2-methylpyrimidine + UTP → 4-Amino-2-methyl-5-phosphomethylpyrimidine + H+ + UDP  (cytosol)
   Genes: thiE/thiD

108. 3-methyl-2-oxobutanoate hydroxymethyltransferase (MOHMT), EC 2.1.2.11
   3-Methyl-2-oxobutanoate + H2O + 5,10-Methylenetetrahydrofolate → 2-Dehydropantoate + 5,6,7,8-Tetrahydrofolate  (cytosol)
   Genes: panB

109. 2-dehydropantoate 2-reductase (DPR), EC 1.1.1.169
   2-Dehydropantoate + H+ + NADPH → NADP+ + (R)-Pantoate  (cytosol)
   Genes: panE

110. Pantothenate synthase (PANTS), EC 6.3.2.1
   Beta-Alanine + ATP + (R)-Pantoate → AMP + H+ + (R)-Pantothenate + Diphosphate  (cytosol)
   Genes: panC

111. Pantothenate kinase (PNTK), EC 2.7.1.33
   ATP + (R)-Pantothenate → D-4'-Phosphopantothenate + ADP + H+  (cytosol)
   Genes: coaX

112. Phosphopantothenate-cysteine ligase (PPNCL), EC 6.3.2.5
   D-4'-Phosphopantothenate + CTP + L-Cysteine → N-((R)-4-Phosphopantothenoyl)-L-cysteine + CDP + H+ + Phosphate  (cytosol)
   Genes: coaBC

113. Phosphopantothenoylcysteine decarboxylase (PPCDC), EC 4.1.1.36
   N-((R)-4-Phosphopantothenoyl)-L-cysteine + H+ → CO2 + Pantetheine 4'-phosphate  (cytosol)
   Genes: coaBC

114. Hydroxymethylpyrimidine kinase (GTP) (HMPK4)
   4-Amino-5-hydroxymethyl-2-methylpyrimidine + GTP → 4-Amino-2-methyl-5-phosphomethylpyrimidine + GDP + H+  (cytosol)
   Genes: thiE/thiD

115. 5,10-methylenetetrahydrofolate reductase (FADH2) (MTHFR), EC 1.7.99.5
   FADH2 + H+ + 5,10-Methylenetetrahydrofolate → 5-Methyltetrahydrofolate + FAD  (cytosol)
   Genes: metF-1 or metF-2

116. 5 10 methylenetetrahydrofolatereductase  NADPH (MTHFR3), EC 1.5.1.20
   2 H+ + 5,10-Methylenetetrahydrofolate + NADPH → 5-Methyltetrahydrofolate + NADP+  (cytosol)
   Genes: metF-2 or metF-1

117. Nicotinamidase (NNAM), EC 3.5.1.19
   H2O + Nicotinamide → Nicotinate + Ammonium  (cytosol)
   Genes: Gmet_2374

118. 6-hydroxymethyl-dihydropterin pyrophosphokinase (HPPK2), EC 2.7.6.3
   6-hydroxymethyl dihydropterin + ATP → 6-hydroxymethyl-dihydropterin pyrophosphate + AMP + H+  (cytosol)
   Genes: folK

119. Dihydropteroate synthase (DHPS2), EC 2.5.1.15
   4-Aminobenzoate + 6-hydroxymethyl-dihydropterin pyrophosphate → Dihydropteroate + Diphosphate  (cytosol)
   Genes: folP

120. Dihydrofolate synthase (DHFS), EC 6.3.2.12, 6.3.2.17
   ATP + Dihydropteroate + L-Glutamate → ADP + 7,8-Dihydrofolate + H+ + Phosphate  (cytosol)
   Genes: folC

121. NAD kinase (NADK), EC 2.7.1.23
   ATP + NAD+ → ADP + H+ + NADP+  (cytosol)
   Genes: ppnK

122. Quinolinate synthase (QULNS), EC 2.5.1.72
   Dihydroxyacetone phosphate + Iminoaspartate → 2 H2O + Phosphate + Quinolinate  (cytosol)
   Genes: nadA

123. Nicotinate-nucleotide diphosphorylase (carboxylating) (NNDPR), EC 2.4.2.19
   2 H+ + 5-Phospho-alpha-D-ribose 1-diphosphate + Quinolinate → CO2 + Nicotinate D-ribonucleotide + Diphosphate  (cytosol)
   Genes: nadC

124. L threonine phosphate decarboxylase (THRPDC), EC 4.1.1.81
   H+ + L-Threonine O-3-phosphate → D-1-Aminopropan-2-ol O-phosphate + CO2  (cytosol)
   Genes: cobD

125. Adenosylcobinamide-phosphate synthase (ADCPS2), EC 6.3.1.10
   Adenosyl-cobyric acid + D-1-Aminopropan-2-ol O-phosphate + ATP → Adenosyl cobinamide phosphate + ADP + H+ + Phosphate  (cytosol)
   Genes: cbiB

126. Tyrosine lyase (TYRL), EC 4.1.99.19
   S-Adenosyl-L-methionine + NADPH + L-Tyrosine → P-Cresol + 5'-Deoxyadenosine + Dehydroglycine + H+ + L-Methionine + NADP+  (cytosol)
   Genes: thiG

127. Adenosylcobinamide-phosphate synthase (ADCPS1), EC 6.3.1.10
   Adenosyl-cobyric acid + 1-Aminopropan-2-ol + ATP → Adenosyl cobinamide + ADP + H+ + Phosphate  (cytosol)
   Genes: cbiB

128. Adenosylcobyric acid synthase (glutamine-hydrolysing) (ADCYRS), EC 6.3.5.10
   Adenosyl cobyrinate diamide + 4 ATP + 4 L-Glutamine + 4 H2O → Adenosyl-cobyric acid + 4 ADP + 4 L-Glutamate + 4 H+ + 4 Phosphate  (cytosol)
   Genes: cbiH/cbiP

129. Glutamyl-tRNA synthetase (GLUTRS), EC 6.1.1.17, 6.1.1.24
   ATP + L-Glutamate + TRNA (Glu) → AMP + L-Glutamyl-tRNA(Glu) + Diphosphate  (cytosol)
   Genes: gltX

130. Glutamyl-tRNA reductase (GLUTRR), EC 1.2.1.70
   L-Glutamyl-tRNA(Glu) + H+ + NADPH → L-Glutamate 1-semialdehyde + NADP+ + TRNA (Glu)  (cytosol)
   Genes: hemA

131. Glutamate-1-semialdehyde aminotransferase (G1SAT), EC 5.4.3.8
   L-Glutamate 1-semialdehyde ⇌ 5-Amino-4-oxopentanoate  (cytosol)
   Genes: hemL

132. Porphobilinogen synthase (PPBNGS), EC 4.2.1.24
   2 5-Amino-4-oxopentanoate → 2 H2O + H+ + Porphobilinogen  (cytosol)
   Genes: hemB

133. Hydroxymethylbilane synthase (HMBS), EC 2.5.1.61, 4.3.1.8
   H2O + 4 Porphobilinogen → Hydroxymethylbilane + 4 Ammonium  (cytosol)
   Genes: hemC

134. Uroporphyrinogen-III synthase (UPP3S), EC 4.2.1.75
   Hydroxymethylbilane → H2O + Uroporphyrinogen III  (cytosol)
   Genes: hemD

135. Uroporphyrinogen methyltransferase (UPP3MT), EC 2.1.1.107
   2 S-Adenosyl-L-methionine + Uroporphyrinogen III → 2 S-Adenosyl-L-homocysteine + Dihydrosirohydrochlorin + H+  (cytosol)
   Genes: hemD

136. Sirohydrochlorin cobaltochelatase (SHCHCC), EC 4.99.1.3
   Co2+ + Dihydrosirohydrochlorin → Cobalt-precorrin-2 + 3 H+  (cytosol)
   Genes: cbiX

137. Precorrin-2 C20-methyltransferase (CPC2MT), EC 2.1.1.151
   S-Adenosyl-L-methionine + Cobalt-precorrin-2 → S-Adenosyl-L-homocysteine + Cobalt-precorrin 3 + H+  (cytosol)
   Genes: cbiL

138. Precorrin-3B C17-methyltransferase (CPC3MT), EC 2.1.1.131
   S-Adenosyl-L-methionine + Cobalt-precorrin 3 → S-Adenosyl-L-homocysteine + Cobalt-precorrin 4  (cytosol)
   Genes: cbiH/cbiP

139. Precorrin-4 C11-methyltransferase (CPC4MT), EC 2.1.1.133
   S-Adenosyl-L-methionine + Cobalt-precorrin 4 → S-Adenosyl-L-homocysteine + Cobalt-precorrin 5 + H+  (cytosol)
   Genes: cbiF

140. Precorrin-5 C1-methyltransferase (CPC5MT), EC 2.1.1.-
   S-Adenosyl-L-methionine + Cobalt-precorrin 5 + H2O → Acetaldehyde + S-Adenosyl-L-homocysteine + Cobalt-precorrin 6 + H+  (cytosol)
   Genes: cbiD and cbiG

141. Precorrin-6A reductase (CPC6R), EC 1.3.1.54
   Cobalt-precorrin 6 + H+ + NADPH → Cobalt-dihydro-precorrin 6 + NADP+  (cytosol)

142. Precorrin-6Y C5,15-methyltransferase (decarboxylating) (CPC6MT), EC 2.1.1.132
   2 S-Adenosyl-L-methionine + Cobalt-dihydro-precorrin 6 → 2 S-Adenosyl-L-homocysteine + CO2 + Cobalt-precorrin 8 + H+  (cytosol)
   Genes: cbiET

143. Precorrin-8X methylmutase (CPC8MM), EC 5.4.99.60
   Cobalt-precorrin 8 ⇌ Cobyrinate  (cytosol)
   Genes: cbiC

144. Cob(II)yrinate a,c-diamide synthase (glutamine-hydrolysing) (CYRDAS)
   2 ATP + Cobyrinate + 2 L-Glutamine + H2O → 2 ADP + Cob(II)yrinate a,c diamide + 2 L-Glutamate + H+ + Diphosphate  (cytosol)
   Genes: cbiA

145. Cob(II)yrinic acid a,c-diamide reductase (CYRDAR)
   2 Cob(II)yrinate a,c diamide + NADH → 2 Cob(I)yrinate a,c diamide + H+ + NAD+  (cytosol)

146. Cob(I)yrinic acid a,c-diamide adenosyltransferase (CYRDAAT), EC 2.5.1.17
   ATP + Cob(I)yrinate a,c diamide + H+ → Adenosyl cobyrinate diamide + Inorganic triphosphate  (cytosol)
   Genes: cobA

147. Sirohydrochlorin dehydrogenase (NAD) (SHCHD2), EC 1.3.1.76
   Dihydrosirohydrochlorin + NAD+ → H+ + NADH + Sirohydrochlorin  (cytosol)
   Genes: cysG

148. Sirohydrochlorin ferrochelatase (SHCHF), EC 4.99.1.4
   Fe2+ + Sirohydrochlorin → 3 H+ + Siroheme  (cytosol)
   Genes: cysG

149. Uroporphyrinogen decarboxylase (uroporphyrinogen III) (UPPDC1), EC 4.1.1.37
   4 H+ + Uroporphyrinogen III → 4 CO2 + Coproporphyrinogen III  (cytosol)
   Genes: hemE

Genes: thiC-2, cobU, Gmet_0068, acpS, cbiB, cbiH/cbiP, bioA, Gmet_1167, thiC-1, bioF, ribD, birA, cobS, moeA-1, moeA-2, moeA-3, Gmet_0300, Gmet_1062, bioB, cobA, ispE, cbiL, cbiF, cbiD, cbiG, cbiET, cbiA, cbiC, moaA-1, moaC, moaA-2, moaA-3, hemN, folA, folC, Gmet_3393, Gmet_3392, mqnD, folP, mqnC-1, mqnC-2, Gmet_1935, ispB, ispH, ribA, bioD, Gmet_1790, Gmet_1170, nudF, Gmet_3026, panE, dxr, dxs-2, dxs-1, gapA, fabI, hemH, scdA, ribF, Gmet_1179, hemA, gltX, mqnB, mqnA, hemL, ctaB, folE, ispG, ispF, hemC, ispD, thiE/thiD, bioC, panB, moaD, nifS-1, nifS-2, moaB, mosC-1, mosC-2, moeB, folD-1, folD-2, metF-1, metF-2, Gmet_2374, folK, nadD, cobT, nadC, ppnK, nadE, Gmet_2863, Gmet_2373, fabZ-2, fabZ-1, fabG-2, fabG-1, fabH-2, fabH-1, Gmet_3173, fabF-1, fabF-2, panC, nifU, pdxA, pdxJ, serA, bioH, coaX, coaBC, hemB, hemG, hemY, ribE, ribH, cobC, cbiX, cysG, tenI, thiF-1, thiS-1, thiF-2, thiS-2, coaD, nadA, hemD, hemE, cobD, thiL, thiG, uppS